# mucin-21
KEGG ortholog K22022
Symbol: MUC21

## Functional classification
  KEGG Orthology (KO) > Brite Hierarchies > Protein families: genetic information processing > Membrane trafficking
  Membrane trafficking > Others > Mucins > Membrane bound mucins

## Genes in model organisms
  Homo sapiens (human): MUC21

## References
  Yi Y et al. Mucin 21/epiglycanin modulates cell adhesion. J Biol Chem 285:21233-40 (2010) doi:10.1074/jbc.M109.082875
